miR-targeted genes in adipocytes
Homo sapiens pathway, WikiPathways WP2001
Classified as: fat cell; microRNA pathway

This cataloge pathway was created using the database from http://diana.cslab.ece.ntua.gr/tarbase/ with exclusions based on evidence type. This pathway only includes miR targeted genes expressed in Adipocyte cells. This pathway is meant for data mapping.

How the pathway is wired (the order is not curated; it follows the arrows of the diagram):
1. (MIR124-3, MIR124-2, MIR124-1) stimulates ELOVL5
2. (MIR16-1, MIR16-2) stimulates (TMEM43, IGF2R)
3. (MIR30C2, MIR30C1, MIR30A, MIR30B, MIR30D, MIR30E) stimulates TMED10
4. MIR155 stimulates (CEBPB, FADS3 (FADS1), PHC2, LPL, FADS1, PICALM)
5. MIR20B stimulates HIPK3
6. MIR19B2 stimulates HIPK3
7. MIR27B stimulates CYP1B1
8. (MIR1-2, MIR1-1) stimulates (PICALM, SFRS9 (SRSF9), CAP1, CSRP1)
9. MIR29C stimulates FUSIP1 (SRSF10)
10. MIR20A stimulates TGFBR2
11. (MIR106A, MIR106B) stimulates HIPK3
12. MIR92A2 stimulates HIPK3

Members (38): MIR19B2, MIR92A2, CEBPB, MIR155, MIR1-2, MIR30C2, MIR30C1, PICALM, MIR20B, FADS1, MIR106A, PHC2, MIR20A, LPL, HIPK3, MIR27B, MIR30A, MIR30B, SRSF10, ELOVL5, MIR29C, TMEM43, MIR16-1, MIR30D, TGFBR2, IGF2R, SRSF9, MIR16-2, CYP1B1, MIR1-1, CAP1, TMED10, CSRP1, MIR124-3, MIR30E, MIR106B, MIR124-2, MIR124-1

References:
- Skoufos G et al. (2024) TarBase-v9.0 extends experimentally supported miRNA-gene interactions to cell-types and virally encoded miRNAs. Nucleic Acids Res. PMID 37986224